# serC regulon

Organism: Rhodopseudomonas palustris CGA009
Source: RegPrecise 3
Regulator type: RNA regulatory element
Size: 2 genes in 1 operons
Method: comparative genomics reconstruction; positions are relative to the first gene's start codon

Regulated operons:
Operon serC-serA
  Element: GCAGCGGGAAACCTC... at -51 (score 62.8)
  serC (RPA4309): Phosphoserine aminotransferase (EC 2.6.1.52)
  serA (RPA4308): D-3-phosphoglycerate dehydrogenase (EC 1.1.1.95)

Biological process: Serine biosynthesis
Regulator family: RF00517
Regulog: serC - Rhizobiales
